MNXR178010: [formate-C-acetyltransferase]-activating enzyme

Reaction: 5'-deoxyadenosine (MNXM1103313) + Formate-acetyltrans-glycine-radical (MNXM726266) + FMNH(.) (MNXM731823) + L-methionine (MNXM738804) = Reduced-flavodoxins (MNXM1107626) + S-adenosyl-L-methionine (MNXM1363767) + Formate-acetyltransferase-glycine (MNXM729440)
Not balanced or not checked.
EC numbers: 1.97.1.4 ([formate-C-acetyltransferase]-activating enzyme)

The same reaction in each source database:
- ModelSEED rxn27281 ([formate-C-acetyltransferase]-activating enzyme; PFL activase; PFL-glycine:S-adenosyl-L-methionine H transferase (flavodoxin-oxidizing, S-adenosyl-L-methionine-cleaving); TDCEACT-RXN.c; [formate C-acetyltransferase]-glycine dihydroflavodoxin:S-adenosyl-L-methionine oxidoreductase (S-adenosyl-L-methionine cleaving); formate acetyltransferase activating enzyme; formate acetyltransferase-glycine dihydroflavodoxin:S-adenosyl-L-methionine oxidoreductase (S-adenosyl-L-methionine cleaving)): S-Adenosyl-L-methionine + Formate-acetyltransferase-glycine + Reduced-flavodoxins = L-Methionine + H+ + 5'-Deoxyadenosine + Flavodoxins-Semiquinones + Formate-acetyltrans-glycine-radical
